Regulog: GEMM_RNA_motif - Shewanellaceae
Species: Shewanellaceae
Database: RegPrecise 3
Biological process: Second messenger response
Effector: Cyclic diguanylate
Regulator family: RF01051
Regulator type: RNA regulatory element
Genomes: Shewanella sp MR-4 (3 genes); Shewanella sp MR-7 (3 genes); Shewanella sp ANA-3 (1 genes); Shewanella oneidensis MR-1 (1 genes); Shewanella piezotolerans WP3 (1 genes); Shewanella denitrificans OS217 (1 genes); Shewanella loihica PV-4 (1 genes); Shewanella baltica OS155 (2 genes); Shewanella sp W3-18-1 (1 genes); Shewanella woodyi ATCC 51908 (2 genes); Shewanella pealeana ATCC 700345 (1 genes); Shewanella sediminis HAW-EB3 (1 genes); Shewanella halifaxensis HAW-EB4 (2 genes)

Regulated gene orthologs, most conserved first:
- cbp (Chitin and N-acetylglucosamine-binding protein): 5 of 13 genomes (Shewmr4_3027, Shewmr7_0947, SO_1072, Sbal_0896, Swoo_3879)
- chiA2 (Chitinase (EC 3.2.1.14)): 2 of 13 genomes (Spea_3655, Shal_3745)
- filK (Flagellar hook-length control protein FliK): 1 of 13 genomes (Shew_1642)
- PF10462 (Peptidase M66, PF10462): 1 of 13 genomes (Shal_3479)
